protein rogdi
KEGG ortholog K24628
Symbol: ROGDI

Pathways:
* Lysosome (map04142)

Diseases:
* Kohlschutter-Tonz syndrome (H02058)

Genes in model organisms:
* Homo sapiens (human): ROGDI
* Mus musculus (house mouse): Rogdi
* Drosophila melanogaster (fruit fly): rogdi
* Caenorhabditis elegans (nematode): H14A12.3
* Rattus norvegicus (rat): Rogdi
* Danio rerio (zebrafish): rogdi

References:
* Chen YF et al. Downregulation of a novel human gene, ROGDI, increases radiosensitivity in cervical cancer cells. Cancer Biol Ther 17:1070-1078 (2016) doi:10.1080/15384047.2016.1219818
